putative DNA relaxase
KEGG ortholog K07467
Symbol: nicK

[Genes in model organisms]
- Bacillus subtilis subsp. subtilis 168: ydcR
